Data on one enzyme class from the literature (BRENDA)
Natural substrates and products in Homo sapiens: L-2-hydroxyglutarate + a quinone -> 2-oxoglutarate + a quinol [Rzem 2004a, Rzem 2006a, Rzem 2006b, Shelar 2018, Rzem 2004b]
Substrates and products in Homo sapiens: L-2-hydroxyglutarate + iodonitrotetrazolium -> 2-oxoglutarate + reduced iodonitrotetrazolium [Rzem 2004a, Rzem 2004b]
Cofactors in Homo sapiens: FAD (dependent on) [Rzem 2004a, Rzem 2006a, Rzem 2006b, Rzem 2004b]; the enzyme is not stimulated by FMN [Rzem 2004a, Rzem 2004b]; not stimulated by FMN [Rzem 2006a, Rzem 2006b]
Inhibitors (-) in Homo sapiens: D-2-hydroxyglutarate [Rzem 2004a, Rzem 2006a, Rzem 2006b, Rzem 2004b]; the activity is not affected by 0.01 mM Co2+, 0.01 mM Zn2+, or 1 mM EDTA [Rzem 2006a, Rzem 2006b]
KM in Homo sapiens: 0.15 mM for iodonitrotetrazolium (at pH 7.1 and 30°C) [Rzem 2004a, Rzem 2004b]; 0.8 mM for L-2-hydroxyglutarate (in the absence of FAD, pH and temperature not specified in the publication) [Rzem 2006a, Rzem 2006b]
Function in Homo sapiens: malfunction (enzyme mutations cause L-2-hydroxyglutaric aciduria) [Rzem 2004a, Rzem 2006a, Rzem 2006b, Rzem 2004b]; physiological function (the enzyme suppresses both in vitro cell migration and in vivo tumor growth in renal cell carcinoma) [Shelar 2018]
Localisation in Homo sapiens: mitochondrial membrane [Rzem 2004a, Rzem 2006a, Rzem 2006b, Rzem 2004b]
Source tissue in Homo sapiens: brain [Rzem 2004a, Rzem 2004b]; heart [Rzem 2004a, Rzem 2004b]; kidney (high expression) [Rzem 2004a, Rzem 2004b]; liver (highest expression) [Rzem 2004a, Rzem 2004b]; skeletal muscle [Rzem 2004a, Rzem 2004b]; spleen (lowest expression) [Rzem 2004a, Rzem 2004b]; 769-P cell [Shelar 2018]; A-498 cell [Shelar 2018]; A-498 cell (mutation A241G in A498 cells) [Shelar 2018]; Caki-1 cell [Shelar 2018]; OS-RC-2 cell [Shelar 2018]; renal cell carcinoma cell [Shelar 2018]; RXF-393 cell [Shelar 2018]
Variants in Homo sapiens: DELTA-exon9 (the mutation is associated with L-2-hydroxyglutaric aciduria) [Rzem 2004a, Rzem 2004b]; E176D (the mutation is associated with L-2-hydroxyglutaric aciduria) [Rzem 2004a, Rzem 2004b]; K71E (the mutation is associated with L-2-hydroxyglutaric aciduria) [Rzem 2004a, Rzem 2004b]; DELTA-exon9 (the mutation leads to severely reduced enzyme activity and is associated with L-2-hydroxyglutaric aciduria) [Rzem 2006a, Rzem 2006b]; E176D (the mutation leads to severely reduced enzyme activity and is associated with L-2-hydroxyglutaric aciduria) [Rzem 2006a, Rzem 2006b]; K81E (the mutation leads to severely reduced enzyme activity and is associated with L-2-hydroxyglutaric aciduria) [Rzem 2006a, Rzem 2006b]
Subunits in Homo sapiens: x * 45000, SDS-PAGE [Rzem 2006a, Rzem 2006b]
Cloning in Homo sapiens: expressed in HEK-293T cells [Rzem 2006a, Rzem 2006b]
Purification in Homo sapiens: DEAE Sepharose column chromatography and Q-Sepharose column chromatography [Rzem 2004a, Rzem 2004b]
Application in Homo sapiens: medicine (lower enzyme expression is associated with tumor progression and/or worsened prognosis in patients with renal cell carcinoma) [Shelar 2018]
Natural substrates and products in Escherichia coli: L-2-hydroxyglutarate + O2 -> 2-oxoglutarate + H2O2 [Kalliri 2008b]; L-2-hydroxyglutarate + a quinone -> 2-oxoglutarate + a quinol [Knorr 2018]
Substrates and products in Escherichia coli: L-2-hydroxyglutarate + oxidized o-phenylendiamine => alpha-ketoglutarate + reduced o-phenylendiamine (experimental setup) [Kalliri 2008a]; no activity with dimethylglycine, sarcosine, butyraldehyde or 3-hydroxybutyric acid. Most 2-hydroxy acids are ineffective as substrates, including L-malic acid, DL-malic acid, DL-lactic acid, L-mandelic acid, D-mandelic acid, and 2-hydroxycaproic acid [Kalliri 2008b]; L-2-hydroxyglutarate + menaquinone-4 -> 2-oxoglutarate + menaquinol-4 [Knorr 2018]; L-2-hydroxyglutarate + ubiquinone-1 -> 2-oxoglutarate + ubiquinol-1 [Knorr 2018]
Cofactors in Escherichia coli: FAD (the enzyme contains a noncovalently bound FAD) [Kalliri 2008b]; not affected by NAD+ or NADP+ [Kalliri 2008b]; FAD (dependent on) [Knorr 2018]
KM in Escherichia coli: 0.095 mM for L-2-hydroxyglutarate [Kalliri 2008a]; 0.095 mM for L-2-hydroxyglutarate (at pH 7.0 and 25°C) [Kalliri 2008b]
kcat in Escherichia coli: 0.08 s-1 for L-2-hydroxyglutarate [Kalliri 2008a]; 0.08 s-1 for L-2-hydroxyglutarate (at pH 7.0 and 25°C) [Kalliri 2008b]
Localisation in Escherichia coli: cytoplasmic membrane [Knorr 2018]
Subunits in Escherichia coli: x * 47640, His-tagged protein, calculated from amino acid sequence [Kalliri 2008b]
Molecular weight in Escherichia coli: 47640 Da (theoretical value, verified by SDS-PAGE) [Kalliri 2008a]
Cloning in Escherichia coli: into the vector pET42b [Kalliri 2008a]; expressed in Escherichia coli C41(DE3) cells [Kalliri 2008b]
Purification in Escherichia coli: using a Ni-charged nitrilotriacetic acid-Sepharose 6 fast-flow column [Kalliri 2008a]; Ni-NTA-Sepharose 6 column chromatography [Kalliri 2008b]; Ni-NTA column chromatography [Knorr 2018]
Natural substrates and products in Arabidopsis thaliana: L-2-hydroxyglutarate + a quinone -> 2-oxoglutarate + a quinol [Huedig 2015a, Huedig 2015b]
Substrates and products in Arabidopsis thaliana: D-2-hydroxyglutarate + 2,6-dichlorophenolindophenol -> 2-oxoglutarate + reduced 2,6-dichlorophenolindophenol (3.7% activity compared to L-2-hydroxyglutarate) [Huedig 2015a, Huedig 2015b]; L-2-hydroxyglutarate + 2,6-dichlorophenolindophenol -> 2-oxoglutarate + reduced 2,6-dichlorophenolindophenol [Huedig 2015a, Huedig 2015b]; the enzyme is not active in the presence of NAD+, NADP+, cytochrome c or O2. No activity with glycolate, L-lactate or D-lactate [Huedig 2015a, Huedig 2015b]
Cofactors in Arabidopsis thaliana: FAD (the enzyme contains FAD. The addition of 2.5 mM FAD results in 31% increase of activity as measured without FAD) [Huedig 2015a, Huedig 2015b]
KM in Arabidopsis thaliana: 0.24 mM for L-2-hydroxyglutarate (at pH 7.4 and 30°C) [Huedig 2015a, Huedig 2015b]
kcat in Arabidopsis thaliana: 613 s-1 for L-2-hydroxyglutarate (at pH 7.4 and 30°C) [Huedig 2015a, Huedig 2015b]
Specific activity in Arabidopsis thaliana: 520 µmol/min/mg (at pH 7.4 and 30°C) [Huedig 2015a, Huedig 2015b]
Localisation in Arabidopsis thaliana: mitochondrion [Huedig 2015a, Huedig 2015b]
Subunits in Arabidopsis thaliana: x * 46000, SDS-PAGE [Huedig 2015a, Huedig 2015b]
pH optimum in Arabidopsis thaliana: 7.4 [Huedig 2015a, Huedig 2015b]
pH range in Arabidopsis thaliana: 6.5-8.5 (more than 50% activity between pH 6.5 and 8.5) [Huedig 2015a, Huedig 2015b]
Cloning in Arabidopsis thaliana: expressed in Escherichia coli BL21(DE3) cells [Huedig 2015a, Huedig 2015b]
Purification in Arabidopsis thaliana: Ni-NTA agarose column chromatography [Huedig 2015a, Huedig 2015b]

Enzyme: EC 1.1.5.13: (S)-2-hydroxyglutarate dehydrogenase.
Synonyms: L-2-HG dehydrogenase, L-2-hydroxyglutarate dehydrogenase, L-2-hydroxyglutarate oxygenase, L-2HG dehydrogenase, L-2HGDH, L2HG dehydrogenase, L2HG:quinone oxidoreductase, L2HGDH, lhgO, YgaF
MetaCyc pathways: L-lysine degradation I; glutarate degradation
Protein in Homo sapiens: studied in [Rzem 2004a, Rzem 2006a, Rzem 2006b, Shelar 2018, Rzem 2004b]
Names used in Homo sapiens: L-2-hydroxyglutarate dehydrogenase [Rzem 2004a, Rzem 2006a, Rzem 2006b, Shelar 2018, Rzem 2004b]; L2HGDH [Rzem 2004a, Shelar 2018, Rzem 2004b]; lhgO [Rzem 2006a, Rzem 2006b]; YgaF [Rzem 2006a, Rzem 2006b]; L-2-HG dehydrogenase [Shelar 2018]
Protein in Escherichia coli: studied in [Kalliri 2008a, Kalliri 2008b, Knorr 2018]
Names used in Escherichia coli: YgaF [Kalliri 2008a, Kalliri 2008b]; L-2-hydroxyglutarate oxygenase [Kalliri 2008b]; lhgO [Kalliri 2008b, Knorr 2018]; L-2-hydroxyglutarate dehydrogenase [Knorr 2018]; L2HG dehydrogenase [Knorr 2018]; L2HG:quinone oxidoreductase [Knorr 2018]
Protein in Arabidopsis thaliana: ecotype Columbia-0 [Huedig 2015a, Huedig 2015b]
Names used in Arabidopsis thaliana: L-2-hydroxyglutarate dehydrogenase [Huedig 2015a, Huedig 2015b]; L-2HG dehydrogenase [Huedig 2015a, Huedig 2015b]; L-2HGDH [Huedig 2015a, Huedig 2015b]

References:
[Rzem 2004a] Rzem, R.; Veiga-da-Cunha, M.; Noel, G.; Goffette, S.; Nassogne, M.C.; Tabarki, B.; Scholler, C.; Marquardt, T.; Vikkula, M.; Van Schaftingen, E. A gene encoding a putative FAD-dependent L-2-hydroxyglutarate dehydrogenase is mutated in L-2-hydroxyglutaric aciduria (2004), Proc. Natl. Acad. Sci. USA, 101, 16849-16854.
[Rzem 2006a] Rzem, R.; Van Schaftingen, E.; Veiga-da-Cunha, M. The gene mutated in L-2-hydroxyglutaric aciduria encodes L-2-hydroxyglutarate dehydrogenase (2006), Biochimie, 88, 113-116.
[Kalliri 2008a] Kalliri, E.; Mulrooney, S.B.; Hausinger, R.P. Identification of Escherichia coli YgaF as an L-2-hydroxyglutarate oxidase (2008), J. Bacteriol., 190, 3793-3798.
[Huedig 2015a] Huedig, M.; Maier, A.; Scherrers, I.; Seidel, L.; Jansen, E.E.; Mettler-Altmann, T.; Engqvist, M.K.; Maurino, V.G. Plants possess a cyclic mitochondrial metabolic pathway similar to the mammalian metabolic repair mechanism involving malate dehydrogenase and l-2-hydroxyglutarate dehydrogenase (2015), Plant Cell Physiol., 56, 1820-1830.
[Rzem 2006b] Rzem, R.; Van Schaftingen, E.; Veiga-da-Cunha, M. The gene mutated in L-2-hydroxyglutaric aciduria encodes L-2-hydroxyglutarate dehydrogenase (2006), Biochimie, 88, 113-116 .
[Shelar 2018] Shelar, S.; Shim, E.H.; Brinkley, G.J.; Kundu, A.; Carobbio, F.; Poston, T.; Tan, J.; Parekh, V.; Benson, D.; Crossman, D.K.; Buckhaults, P.J.; Rakheja, D.; Kirkman, R.; Sato, Y.; Ogawa, S.; Dutta, S.; Velu, S.E.; Emberley, E.; Pan, A.; Chen, J.; Huang, T.; Absher, D.; Becker, A.; Kunick, C.; Sudarshan, S. Biochemical and epigenetic insights into L-2-hydroxyglutarate, a potential therapeutic target in renal cancer (2018), Clin. Cancer Res., 24, 6433-6446 .
[Kalliri 2008b] Kalliri, E.; Mulrooney, S.; Hausinger, R. Identification of Escherichia coli YgaF as an L-2-hydroxyglutarate oxidase (2008), J. Bacteriol., 190, 3793-3798 .
[Knorr 2018] Knorr, S.; Sinn, M.; Galetskiy, D.; Williams, R.; Wang, C.; Mueller, N.; Mayans, O.; Schleheck, D.; Hartig, J. Widespread bacterial lysine degradation proceeding via glutarate and L-2-hydroxyglutarate (2018), Nat. Commun., 9, 5071 .
[Huedig 2015b] Huedig, M.; Maier, A.; Scherrers, I.; Seidel, L.; Jansen, E.E.; Mettler-Altmann, T.; Engqvist, M.K.; Maurino, V.G. Plants possess a cyclic mitochondrial metabolic pathway similar to the mammalian metabolic repair mechanism involving malate dehydrogenase and L-2-hydroxyglutarate dehydrogenase (2015), Plant Cell Physiol., 56, 1820-1830 .
[Rzem 2004b] Rzem, R.; Veiga-da-Cunha, M.; Noel, G.; Goffette, S.; Nassogne, M.C.; Tabarki, B.; Schoeller, C.; Marquardt, T.; Vikkula, M.; Van Schaftingen, E. A gene encoding a putative FAD-dependent L-2-hydroxyglutarate dehydrogenase is mutated in L-2-hydroxyglutaric aciduria (2004), Proc. Natl. Acad. Sci. USA, 101, 16849-16854 .